3-hydroxy-L-kynurenine + 4-methylsulfanyl-2-oxobutanoate = 4-(2-amino-3-hydroxyphenyl)-2,4-dioxobutanoate + L-methionine
Rhea reaction RHEA:82423

Left side:
- 3-hydroxy-L-kynurenine [3-hydroxy-L-kynurenine zwitterion]: CHEBI:58125; formula C10H12N2O4, charge 0; SMILES Nc1c(O)cccc1C(=O)C[C@H]([NH3+])C(=O)[O-]
- 4-methylsulfanyl-2-oxobutanoate [4-methylthio-2-oxobutanoate]: CHEBI:16723; formula C5H7O3S, charge -1; SMILES CSCCC(=O)C(=O)[O-]
Right side:
- 4-(2-amino-3-hydroxyphenyl)-2,4-dioxobutanoate: CHEBI:157756; formula C10H8NO5, charge -1; SMILES Nc1c(O)cccc1C(=O)CC(=O)C(=O)[O-]
- L-methionine [L-methionine zwitterion]: CHEBI:57844; formula C5H11NO2S, charge 0; SMILES CSCC[C@H]([NH3+])C(=O)[O-]
Reaction SMILES (left to right): NC1=C(O)C=CC=C1C(=O)C[C@H]([NH3+])C(=O)[O-].CSCCC(=O)C(=O)[O-]>>NC1=C(O)C=CC=C1C(=O)CC(=O)C(=O)[O-].CSCC[C@H]([NH3+])C(=O)[O-]
Status: approved, chemically balanced.

Literature: PMID:12220660
